# Cinoxacin
KEGG compound C08052

## Properties
- Formula: C12H10N2O5
- Exact mass: 262.0590
- Mol weight: 262.22

## Comment
- Same as: D00872

## Cross-references
- CAS: 28657-80-9
- PubChem: 10252
- NIKKAJI: J3.169K
